O-Methylandrocymbine (cpd16516) in ModelSEED biochemistry

formula C22H28NO5, charge 1, mass 385.0; SMILES COC1=C[C@]23CC[NH+](C)[C@@H](CCc4cc(OC)c(OC)c(OC)c42)C3=CC1=O; InChIKey AYPIIWGCGUQVNZ-UEDXYCIISA-O

KEGG C16709; MetaCyc CPD-9788

Formed in:
- S-Adenosyl-L-methionine + Isoandrocymbine <=> S-Adenosyl-homocysteine + H+ + O-Methylandrocymbine (rxn12095, EC 2.1.1.-)
- S-Adenosyl-L-methionine + (S)-isoandrocymbine <=> S-Adenosyl-homocysteine + H+ + O-Methylandrocymbine (rxn25450)
Consumed in:
- O-Methylandrocymbine <=> N-Formyldemecolcine (rxn12096)
- NADPH + O-Methylandrocymbine <=> NADP + Colcemid (rxn25451)
- O2 + O-Methylandrocymbine <=> H2O + H+ + N-Formyldemecolcine (rxn41006)